Kinetic measurements of one enzymatic reaction
Homo sapiens: enzyme, SLC22A2 (O15244). Source: Cloning and characterization of two human polyspecific organic cation transporters (PMID 9260930).
  forward direction; tissue kidney
Rattus norvegicus: enzyme, Slc22a1 (Q63089). Source: Selectivity of the polyspecific cation transporter rOCT1 is changed by mutation of aspartate 475 to glutamate (PMID 10570053).
  forward direction
Rattus norvegicus: enzyme, Slc22a1 (Q63089). Source: Interaction of cations, anions, and weak base quinine with rat renal cation transporter rOCT2 compared with rOCT1 (PMID 11502595).
  forward direction; tissue kidney
Rattus norvegicus: enzyme, Slc22a1 (Q63089). Source: Electrogenic properties and substrate specificity of the polyspecific rat cation transporter rOCT1 (PMID 8955087).
  forward direction
Rattus norvegicus: enzyme, Slc22a2 (Q9R0W2). Source: Interaction of cations, anions, and weak base quinine with rat renal cation transporter rOCT2 compared with rOCT1 (PMID 11502595).
  forward direction; tissue kidney

Reaction: 1-Methylnicotinamide <-> 1-Methylnicotinamide (SABIO-RK)